Hementin (UniProt Q7M3P9, HMDBP13509)

Organism: Haementeria ghilianii
EC: 3.4.24.-
Specific function: Metalloprotease with anticoagulant activity. Cleaves fibrinogen Aalpha (FGA), gamma (FGG) and Bbeta (FGB) chains after positions 'Asn-121', 'Lys-160' and 'Pro-102', respectively. Breaks down cross-linked and non-cross-linked fibrin clots. Prevents and reverts platelet aggregation induced by ADP and collagen. Prevents thrombin-induced platelet clotting. Does not affect plasma levels of coagulation factors prothrombin (F2), V (F5), VII (F7), VIII (F8), IX (F9), X (F10), XI (F11), XII (F12), plasma kallikrein (KLKB1) and kininogen-1 (KNG1).

Associated metabolites
Fibrin

Gene Ontology
Biological process: blood coagulation; fibrinolysis
Cellular component: extracellular region
Molecular function: metallopeptidase activity

References
PMID 2143188, PMID 2187898, PMID 6361187, PMID 6387015, PMID 1772983, PMID 1450340, PMID 9282793, PMID 9184410